# fgfr
Organism: Homo sapiens
Source: Surfaceome, functional category of intercellular communication
Parent category: receptor

Members (4):
1. FGFR1, FGFR2, FGFR3, FGFR4